P(1),P(5)-bis(5'-adenosyl) pentaphosphate (Homo sapiens): relations recorded in Comparative Toxicogenomics Database

P(1),P(5)-bis(5'-adenosyl) pentaphosphate is used to produce adenosine 5'-monophosphate; adenosine 5'-tetraphosphate.
P(1),P(5)-bis(5'-adenosyl) pentaphosphate reacts with P(1),P(6)-bis(5'-adenosyl)hexaphosphate.